KCNE1: pathway-derived functional interactions
Reactome functional interaction network. Organism: Homo sapiens.

- KCNE1 is functionally linked, without direction, to [same complex] AKAP9, KCNH2, KCNQ1.